Organism: Mycobacterium bovis (strain ATCC BAA-935 / AF2122/97)

Member: Pyridoxal 5'-phosphate synthase subunit PdxS, gene pdxS (BQ2027_MB2638C), UniProt P60795, EC 4.3.3.6
  aldehydo-D-ribose 5-phosphate + D-glyceraldehyde 3-phosphate + L-glutamine = pyridoxal 5'-phosphate + L-glutamate + phosphate + 3 H2O + H(+) [RHEA:31507]
  Function: Catalyzes the formation of pyridoxal 5'-phosphate from ribose 5-phosphate (RBP), glyceraldehyde 3-phosphate (G3P) and ammonia. The ammonia is provided by the PdxT subunit. Can also use ribulose 5-phosphate and dihydroxyacetone phosphate as substrates, resulting from enzyme-catalyzed isomerization of RBP and G3P, respectively.
  Evidence for the pathway: by sequence model
Member: Pyridoxal 5'-phosphate synthase subunit PdxT, gene pdxT (BQ2027_MB2636C), UniProt Q7TY92, EC 4.3.3.6, 3.5.1.2
  aldehydo-D-ribose 5-phosphate + D-glyceraldehyde 3-phosphate + L-glutamine = pyridoxal 5'-phosphate + L-glutamate + phosphate + 3 H2O + H(+) [RHEA:31507]
  L-glutamine + H2O = L-glutamate + NH4(+) [RHEA:15889]
  Function: Catalyzes the hydrolysis of glutamine to glutamate and ammonia as part of the biosynthesis of pyridoxal 5'-phosphate. The resulting ammonia molecule is channeled to the active site of PdxS.
  Evidence for the pathway: by sequence model

Pathway: pyridoxal 5'-phosphate biosynthesis (cofactor biosynthesis) in Mycobacterium bovis (strain ATCC BAA-935 / AF2122/97).
